RNVU1-2 (Homo sapiens): relations recorded in Comparative Toxicogenomics Database

RNVU1-2 is affected by birabresib [PMID 35486664]; phenethyl isothiocyanate [PMID 26678675].